Pathway figure: Clearance Systems in the Brain, From Structure to Function
Paper: Clearance Systems in the Brain, From Structure to Function. Jiachen Liu, et al. Front Cell Neurosci. 2021;15:729706. PMC8841422, F2

Caption: The glymphatic pathway and pathological changes. CSF in periarterial spaces flows across the glial basement membrane and astroglial endfeet to enter the brain parenchyma. The aquaporin 4 (AQP4) is highly expressed on the endfeet of astrocytes, forming the outer wall of the perivascular space (PVS) and facilitating the CSF influx into the interstitium. After mixing with interstitial fluid (ISF) and waste metabolites, CSF is transported toward to perivenous space in a polarized net fluid movement. Ultimately, CSF exits along the lymphatic vessels and arachnoid granulations for the removement of solutes from the brain parenchyma accumulated during neural activity. Under pathological conditions, the brain may have an impairment on AQP4 polarization and localization. In patients with Alzheimer’s disease (AD), AQP4 depolarization leads to the reduction in CSF influx from periarterial space. At the same time, the direction of CSF-ISF flow is disrupted or even reversed, which reduces the ability and efficiency to transport amyloid β (Aβ) protein. The concentration of Aβ increases gradually, and deposition occurs in the brain parenchyma and periarterial space. Vascular pathology causes endothelial cell (EC) failure, producing the cell debris and protein deposition that gives rise to the obstruction and inflammation of PVS. Increased PVS fluid and the abovementioned factors causes enlarged PVS, which then leads to a further accumulation of toxic metabolic by-products, such as Aβ and tau.
